CELSR3: pathway-derived functional interactions
Reactome functional interaction network. Organism: Homo sapiens.

- CELSR3 is acted on by [catalysis, same complex, shared input] CTNNB1.
- CELSR3 is functionally linked, without direction, to [same complex, shared input] ACTA1, ACTA2, ACTB, ACTBL2, ACTC1, ACTG1, ACTG2, CTNNA2.
- CELSR3 is functionally linked, without direction, to [same complex] CTNNA1, CTNNA3, CTNNAL1.
- CELSR3 is functionally linked, without direction, to [shared input] CDH1, CDH10, CDH11, CDH12, CDH13, CDH15, CDH16, CDH17, CDH18, CDH19, CDH20, CDH22, CDH23, CDH24, CDH3, CDH4, CDH5, CDH6, CDH7, CDH8, CDH9, CDHR1, CDHR2, CELSR1, CELSR2, DCHS1, FAT1, FAT2, PCDH1, PCDH10, PCDH11X, PCDH11Y, PCDH12, PCDH15, PCDH20, PCDH7, PCDH8, PCDH9, PCDHA1, PCDHA10, PCDHA11, PCDHA12, PCDHA13, PCDHA2, PCDHA3, PCDHA4, PCDHA5, PCDHA6, PCDHA7, PCDHA8, PCDHA9, PCDHAC1, PCDHAC2, PCDHB1, PCDHB10, PCDHB11, PCDHB12, PCDHB13, PCDHB14, PCDHB15, PCDHB16, PCDHB2, PCDHB3, PCDHB4, PCDHB5, PCDHB6, PCDHB7, PCDHB8, PCDHGA1, PCDHGA10, PCDHGA11, PCDHGA12, PCDHGA2, PCDHGA3, PCDHGA5, PCDHGA6, PCDHGA7, PCDHGA8, PCDHGB1, PCDHGB2, PCDHGB4, PCDHGB6, PCDHGB7, PCDHGC3, PCDHGC4, PCDHGC5.